SynGO synapse annotation of Cplx1
GO-CAM causal activity model. Organism: Rattus norvegicus.
Rationale: Pre-embedding immuno-EM indicates immunoreactivity for Complexin-1 in axon terminals (vesicles, plasma membrane) and it filled the axoplasm in a varying degree in different synapse types and brain regions. EM localization indicates that a larger proportion of the protein may be associated to membranes (in comparison to the subcellular fractionation, where most of the synaphins are in the soluble, cytosolic fraction - Referenced to SynGO annotation #577 ). monoclonal antibodies (mAbs) specific to synaphin 2 (7B8) were generated in the study. No KO control.. Experimental description: Wistar female rats at the age of two months were anesthetized...
Gene products: Cplx1

Annotated activities:
1. activity of Cplx1 [electron microscopy, immunodetection assay: PMID 10430466]
   occurs in: presynapse (part of hippocampal formation) [PMID 10430466]
2. activity of Cplx1 [electron microscopy, immunodetection assay: PMID 10430466]
   occurs in: presynapse (part of neocortex) [PMID 10430466]